Candidate Homo sapiens genes, from OCR of the figure and alias matching: ACO2, IDH3B, IDH3G, SDHD, FH, MDH1, DHRS4, LRAT, RETSAT, CYP1A2, UGT1A9
Candidate Mus musculus genes, from OCR of the figure and alias matching: Aco2, Idh3b, Idh3g, Sdhd, fh, Mdh1, Dhrs4, Lrat, Retsat, Cyp2a4, Cyp2c37, Cyp2c50, Cyp2a12, Cyp1a2, Cyp3a11, Cyp4a10, Cyp4a14, Ugt2b35, Ugt1a9, Ie

Caption: KEGG pathways for TCA cycle and retinol metabolism in the T 6 vs. T 30 group. In the T 6 vs. T 30 group, TCA cycle and retinol metabolism in mitochondria were enriched as over‐represented pathways. The list of proteins that were up‐regulated from proteomic analysis was further analyzed in the TCA cycle pathway (A) and retinol metabolism pathway (B) using the DAVID bioinformatics database (https://david.ncifcrf.gov/home.jsp). The red stars indicate the site where the differential proteins function.
Paper: Comparative proteomic study of liver lipid droplets and mitochondria in mice housed at different temperatures. Qingfeng Liu, et al. FEBS Lett. 2019 Aug;593(16):2118-2138. PMC6771624, F5
Pathway figure: KEGG pathways for TCA cycle and retinol metabolism in the T 6 vs
